Organism: Homo sapiens

Receptors in cell-cell communication lists:
CEACAM1 (Cell adhesion molecule CEACAM1): listed by NicheNet v1; predicted

Ligand: CARTPT
Protein name: Cocaine- and amphetamine-regulated transcript protein